Organism: Homo sapiens

Subunits:
Serine/threonine-protein kinase Chk1 (CHEK1, UniProt O14757), EC 2.7.11.1. Required for checkpoint mediated cell cycle arrest in response to DNA damage or the presence of unreplicated DNA. May also negatively regulate cell cycle progression during unperturbed cell cycles. Recognizes the substrate consensus sequence [R-X-X- S/T]. Binds to and phosphorylates CDC25A, CDC25B and CDC25C. Phosphorylation of CDC25A at 'Ser-178' and 'Thr-507' and phosphorylation of CDC25C at 'Ser-216' creates binding sites for 14-3-3 proteins which inhibit CDC25A and CDC25C. Phosphorylation of CDC25A at 'Ser-76', 'Ser-124', 'Ser-178', 'Ser-279' and 'Ser- 293' promotes proteolysis of CDC25A. Inhibition of CDC25 activity leads to increased inhibitory tyrosine phosphorylation of CDK- cyclin complexes and blocks cell cycle progression. Binds to and phosphorylates RAD51 at 'Thr-309', which may enhance the association of RAD51 with chromatin and promote DNA repair by homologous recombination. Binds to and phosphorylates TLK1 at 'Ser-743', which prevents the TLK1-dependent phosphorylation of the chromatin assembly factor ASF1A. This may affect chromatin assembly during S phase or DNA repair. May also phosphorylate multiple sites within the C-terminus of TP53, which promotes activation of TP53 by acetylation and enhances suppression of cellular proliferation
Cullin-1 (CUL1, UniProt Q13616). Core component of multiple cullin-RING-based SCF (SKP1-CUL1-F-box protein) E3 ubiquitin-protein ligase complexes, which mediate the ubiquitination of proteins involved in cell cycle progression, signal transduction and transcription. In the SCF complex, serves as a rigid scaffold that organizes the SKP1-F-box protein and RBX1 subunits. May contribute to catalysis through positioning of the substrate and the ubiquitin-conjugating enzyme. The E3 ubiquitin-protein ligase activity of the complex is dependent on the neddylation of the cullin subunit and exchange of the substrate recognition component is mediated by TIP120A/CAND1. The functional specificity of the SCF complex depends on the F-box protein as substrate recognition component. SCF(BTRC) and SCF(FBXW11) direct ubiquitination of CTNNB1 and participate in Wnt signaling. SCF(FBXW11) directs ubiquitination of phosphorylated NFKBIA. SCF(BTRC) directs ubiquitination of NFKBIB, NFKBIE, ATF4, SMAD3, SMAD4, CDC25A, FBXO5 and probably NFKB2. SCF(SKP2) directs ubiquitination of phosphorylated CDKN1B/p27kip and is involved in regulation of G1/S transition. SCF(SKP2) directs ubiquitination of ORC1, CDT1, RBL2, ELF4, CDKN1A, RAG2, FOXO1A, and probably MYC and TAL1. SCF(FBXW7) directs ubiquitination of cyclin E, NOTCH1 released notch intracellular domain (NICD), and probably PSEN1. SCF(FBXW2) directs ubiquitination of GCM1. SCF(FBXO32) directs ubiquitination of MYOD1. SCF(FBXO7) directs ubiquitination of BIRC2 and DLGAP5. SCF(FBXO33) directs ubiquitination of YBX1. SCF(FBXO1) directs ubiquitination of BCL6 and DTL but does not seem to direct ubiquitination of TP53. SCF(BTRC) mediates the ubiquitination of NFKBIA at 'Lys-21' and 'Lys-22'; the degradation frees the associated NFKB1-RELA dimer to translocate into the nucleus and to activate transcription. SCF(CCNF) directs ubiquitination of CCP110. SCF(FBXL3) and SCF(FBXL21) direct ubiquitination of CRY1 and CRY2. SCF(FBXO9) direct ubiquitination of TTI1 and TELO2. SCF(FBXO10) directs ubiquitination of BCL2.

Enzyme or complex: Ubiquitin E3 ligase (CHEK1, CUL1)